Regulon: HisR regulon
Organism: Staphylococcus carnosus subsp. carnosus TM300
Source: RegPrecise 3
Regulator type: Transcription factor
Regulation mode: repressor
Size: 13 genes in 4 operons
Method: comparative genomics reconstruction; positions are relative to the first gene's start codon
Biological process: Histidine biosynthesis
Effector: Histidine
Regulator family: TrpR
Regulator locus tag: Sca_1481
Regulog: HisR - Staphylococcaceae

Regulated operons:
Operon SA0417
  Site: CGCTTTAACGCTTTAAAGTA at -143 (score 5.7)
  SA0417 (Sca_0085): putative sodium-dependent transporter
Operon hisZ-hisG-hisD-hisC-hisB-hisH-hisA-hisF-hisIE
  Site: TACTTTAGTTCGGTAGAGAG at -50 (score 4.9)
  hisZ (Sca_0637): ATP phosphoribosyltransferase regulatory subunit (EC 2.4.2.17)
  hisG (Sca_0636): ATP phosphoribosyltransferase catalytic subunit (EC 2.4.2.17)
  hisD (Sca_0635): Histidinol dehydrogenase (EC 1.1.1.23)
  hisC (Sca_0634): Histidinol-phosphate aminotransferase (EC 2.6.1.9)
  hisB (Sca_0633): Imidazoleglycerol-phosphate dehydratase (EC 4.2.1.19)
  hisH (Sca_0632): Imidazole glycerol phosphate synthase amidotransferase subunit (EC 2.4.2.-)
  hisA (Sca_0631): Phosphoribosylformimino-5-aminoimidazole carboxamide ribotide isomerase (EC 5.3.1.16)
  hisF (Sca_0630): Imidazole glycerol phosphate synthase cyclase subunit (EC 4.1.3.-)
  hisIE (Sca_0629): Phosphoribosyl-AMP cyclohydrolase (EC 3.5.4.19) / Phosphoribosyl-ATP pyrophosphatase (EC 3.6.1.31)
Operon yuiF-SA0805
  Site: TGCTTTAGTTCGATAACGTA at -37 (score 4.2)
  yuiF (Sca_0548): Histidine permease
  SA0805 (Sca_0549): putative esterase
Operon hisR
  Site: CACTTTAACGTATTAGTACG at -60 (score 5.1)
  hisR (Sca_1481): Predicted histidine repressor, TrpR family
